4,4-dimethylcholesta-8,14,24-trienol (cpd15209) in ModelSEED biochemistry

formula C29H46O, charge 0, mass 410.0

BiGG 44mctr

Formed in:
- 3 NADPH + 3 O2 + 2 H+ + Lanosterol <=> 4 H2O + 3 NADP + Formate + 4,4-dimethylcholesta-8,14,24-trienol (rxn09617)
- NADPH + O2 + Lanosterol <=> NADP + 4,4-dimethylcholesta-8,14,24-trienol (rxn12907)
- 3 NADH + 3 O2 + 2 H+ + Lanosterol <=> 4 H2O + 3 NAD + Formate + 4,4-dimethylcholesta-8,14,24-trienol (rxn13341)
Consumed in:
- NADPH + H+ + 4,4-dimethylcholesta-8,14,24-trienol <=> NADP + 4,4-dimethylzymosterol (rxn09629)